A KEGG ortholog group

Functional classification:
  KEGG Orthology (KO) > Brite Hierarchies > Protein families: metabolism > Protein kinases
  Enzymes > 2. Transferases > 2.7  Transferring phosphorus-containing groups > 2.7.10  Protein-tyrosine kinases > 2.7.10.2  non-specific protein-tyrosine kinase
  Protein kinases > Serine/threonine kinases: Other > NKF3 family

Name of this ortholog: pseudopodium-enriched atypical kinase 1
KEGG ortholog K17538
Symbol: PEAK1, SGK269
EC: 2.7.10.2

Genes in model organisms:
  Homo sapiens (human): PEAK1
  Mus musculus (house mouse): Peak1
  Rattus norvegicus (rat): Peak1
  Danio rerio (zebrafish): peak1

References:
  Kelber JA and Klemke RL. PEAK1, a novel kinase target in the fight against cancer. Oncotarget 1:219-23 (2010) doi:10.18632/oncotarget.100703
